EC 3.4.24.68: tentoxilysin (BRENDA)
Reaction: Hydrolysis of -Gln76-/-Phe- bond in synaptobrevin (also known as neuronal vesicle-associated membrane protein, VAMP)
Class: Hydrolases > Acting on peptide bonds (peptidases) > Metalloendopeptidases
Synonyms: TeNT, TeNT-Hc, TeNT-LC protein, Tentoxylysin, tetanospasmin, Tetanus neurotoxin

Protein:
- Clostridium tetani, Clostridium tetani Y-IV-3, Clostridium tetani ATCC 10779, Clostridium tetani TV1277 [Rossetto 1992, Schiavo 1992, Umland 1998, Meneghini 1998, Sutton 2001, Rummel 2003, Tonello 1999, Raffestin 2004, Fratelli 2005, Kegel 2007, Indrawattana 2010, Chen 2009, Yu 2011, Behrensdorf-Nicol 2015, Watanabe 2018, Ferecsko 2015, Rossetto 2019, Zuverink 2015, Nagoba 2017, Khalili 2015, Ghotloo 2019, Pirazzini 2018, Surana 2018, Bano 2018, Carle 2017]
- further papers [Behrensdorf-Nicol 2019]
- E 88 (non-sporulating); Clostridium tetani [Eisel 1986]
- Harvard; Clostridium tetani Harvard [Schiavo 1995]
- all toxigenic strains synthesize only one type of neurotoxin; Clostridium tetani [Montecucco 1994]
- all toxigenic strains synthesize only one type of neurotoxin; Harvard; Clostridium tetani [Schiavo 1995]
- toxigenic strains N3911; Clostridium tetani [Fairweather 1986]
- Q93N27 (tetanus toxin is encoded on a 74082 kb plasmid containing 61 genes); Clostridium tetani [Brueggemann 2004]
- tetX (P04958); Clostridium tetani, Clostridium tetani E88 [Rao 2005, Masuyer 2017, Moeller 2019]

Reaction and mechanism:
- Hydrolysis of -Gln76-/-Phe- bond in synaptobrevin (also known as neuronal vesicle-associated membrane protein, VAMP) (structure and mechanism); Clostridium tetani [Rossetto 1992, Montecucco 1994, Schiavo 1995]

Natural substrates and products:
- TeNT high affinity binding to neurons is mediated solely by its gangliosides, both of the W and R pockets are necessary for high affinity binding to neuronal and non-neuronal cells. Gangliosides are functional dual receptors for TeNT, overview; Clostridium tetani [Chen 2009]
- most powerful known natural toxin; Clostridium tetani, Clostridium tetani Y-IV-3 [Umland 1998, Meneghini 1998, Tonello 1999]
- most powerful known natural toxin, 2 carbohdrate binding sites in the Hcc-domain of tetanus neurotoxin are required for toxicity; Clostridium tetani [Rummel 2003]
- most powerful known natural toxin, acts by blocking the release of glycine from inhibitory neurons within the spinal cords; Clostridium tetani [Sutton 2001]
- tetanus neurotoxin is a potent inhibitor of neuroexocytosis. Organization and regulation of the neurotoxin gene. The gene located immediately upstream of the tetanus toxin gene, encodes a positive regulatory protein, TetR; Clostridium tetani [Raffestin 2004]
- synaptobrevin + H2O -> (not stated); Clostridium tetani [Watanabe 2018]
- synaptobrevin + H2O -> ?; Clostridium tetani, Clostridium tetani E88 [Behrensdorf-Nicol 2015, Masuyer 2017]
- synaptobrevin + H2O -> ? (TeNT is a zinc metalloprotease, that is produced by anaerobically grown Clostridium tetani in infected tissue, where it binds to ganglioside receptors of peripheral nerves. TeNT is then endocytosed. The A subunit exits from the endosome and undergoes retrograde transport via the nerve axon to the spinal cord of the host, where it specifically cleaves one of the nerve cell SNARE proteins, synaptobrevin); Clostridium tetani [Indrawattana 2010]
- synaptobrevin + H2O -> ? (enzyme disables neuroexocytosis apparatus, acts at spinal inhibitory interneurons, blocking release of various neurotransmitters to produce spastic paralysis, clostridial neurotoxins are described as the most toxic substances known); Clostridium tetani, Clostridium tetani Harvard [Schiavo 1992, Montecucco 1994, Schiavo 1995]
- synaptobrevin + H2O -> ? (i.e. VAMP, neuronal vesicle-associated membrane protein, predominantly exposed to cytosol); Clostridium tetani [Montecucco 1994]
- synaptobrevin + H2O -> ? (neurotoxin blocks neurotransmitter release in Aplysia neurons); Clostridium tetani [Schiavo 1992]
- synaptobrevin + H2O -> ? (tetanus neurotoxin receptors are located on the motor neuron plasmalemma at neuromuscular junction, after binding the toxin is internalized inside vesicles of unknown nature and then translocated across the vesicle membrane); Clostridium tetani [Montecucco 1994]
- synaptobrevin + H2O; comment, then products: KZ1174; Clostridium tetani [Watanabe 2018]
- synaptobrevin-2 + H2O -> ? (i.e. vesicle associated membrane protein-2, VAMP-2); Clostridium tetani [Kegel 2007]
- vesicle associated membrane protein + H2O -> (not stated); Clostridium tetani [Rossetto 2019]
- vesicle associated membrane protein + H2O -> ?; Clostridium tetani, Clostridium tetani E88, Clostridium tetani ATCC 10779, Clostridium tetani TV1277 [Nagoba 2017, Khalili 2015, Moeller 2019, Pirazzini 2018, Surana 2018, Bano 2018]
- vesicle associated membrane protein 1 + H2O -> ?; Clostridium tetani [Ferecsko 2015]
- vesicle associated membrane protein 2 + H2O -> ?; Clostridium tetani [Zuverink 2015]
- vesicle associated membrane protein 2 + H2O -> ? (preferred substrate); Clostridium tetani [Ferecsko 2015]
- vesicle associated membrane protein-1 + H2O -> ?; Clostridium tetani [Carle 2017]
- vesicle associated membrane protein-2 + H2O -> ?; Clostridium tetani [Ghotloo 2019, Carle 2017]
- vesicle-associated membrane protein-2 + H2O -> ? (neuronal SNARE protein, i.e. VAMP2); Clostridium tetani [Chen 2009]

Substrates and products:
- catalytic activity requires reduction of the single interchain disulfide bond of the neurotoxin; Clostridium tetani [Schiavo 1992]
- no substrates are rat or chicken; Clostridium tetani [Schiavo 1992, Montecucco 1994]
- synaptobrevin-1 (with Val76 instead of Gln76) or short peptides containing the cleavage site of the target protein; Clostridium tetani, Clostridium tetani Harvard [Montecucco 1994, Schiavo 1995]
- the conformational changes of the C fragment of tetanus neurotoxin (TeNTHc) resulting from disulfide bond formation reduce the ganglioside-binding activity but do not destroy its immunogenicity as a potent vaccine candidate; Clostridium tetani [Yu 2011]
- rat synaptobrevin 2 + H2O -> ? (catalytic activity of all mutants); Clostridium tetani [Rummel 2003]
- synaptobrevin + H2O -> (not stated); Clostridium tetani [Watanabe 2018]
- synaptobrevin + H2O -> ? (a host nerve cell SNARE protein, purified recombinant His-tagged synaptobrevin expressed in Escherichia coli); Clostridium tetani [Indrawattana 2010]
- Synaptobrevin + H2O -> Hydrolyzed synaptobrevin; Clostridium tetani [Fairweather 1986, Rossetto 1992, Eisel 1986]
- Synaptobrevin + H2O -> Hydrolyzed synaptobrevin (i.e. VAMP, neuronal vesicle-associated membrane protein, MW 19000, with 2 isoforms in human, chicken, in rat brain: synaptobrevin/VAMP-1 and synaptobrevin/VAMP-2, cleaves at Gln76-Phe77, the same site as botulin neurotoxin B); Clostridium tetani, Clostridium tetani Harvard [Schiavo 1992, Montecucco 1994, Schiavo 1995]
- synaptobrevin + H2O -> KZ1174; Clostridium tetani [Watanabe 2018]
- synaptobrevin-2 + H2O -> ? (i.e. vesicle associated membrane protein-2, VAMP-2, or Syb2, specific proteolytic cleavage, development of a sensitive in vitro assay method using immobilized recombinant substrate and a highly specific polyclonal antibody against the newly generated C-terminus of the product, overview); Clostridium tetani [Kegel 2007]
- vesicle associated membrane protein + H2O -> (not stated); Clostridium tetani [Rossetto 2019]
- vesicle-associated membrane protein VAMP + H2O -> ?; Clostridium tetani [Rao 2005]
- vesicle-associated membrane protein VAMP + H2O -> ? (L-chain highly specific for the substrate); Clostridium tetani, Clostridium tetani Y-IV-3 [Tonello 1999]

Metals and ions:
- Cobalt (zinc-dependent endoproteinase, can replace zinc); Clostridium tetani [Montecucco 1994]
- Nickel (zinc-dependent endoproteinase, can replace zinc); Clostridium tetani [Montecucco 1994]
- Zinc (1 atom zinc per molecule toxin, zinc-binding motif: His-Glu-X-X-His, nickel or cobalt can replace zinc); Clostridium tetani [Montecucco 1994]
- Zinc (L-chain: form of zinc-endopeptidase, 0.8-1 gatom zinc/mol toxin, bound to light or L-chain); Clostridium tetani [Schiavo 1995]
- Zinc (toxin surface topography of His-residues); Clostridium tetani [Rossetto 1992]
- Zinc (zinc-dependent endoproteinase); Clostridium tetani [Rossetto 1992, Schiavo 1992, Montecucco 1994, Schiavo 1995]
- Zn2+ (contains zinc); Clostridium tetani [Ferecsko 2015]
- Zn2+ (crystal structure provides insight into the role of the zinc ion); Clostridium tetani [Rao 2005]
- Zn2+ (dependent on); Clostridium tetani [Indrawattana 2010, Masuyer 2017, Ghotloo 2019]
- Zn2+ (zinc endopeptidase); Clostridium tetani [Tonello 1999]
- Zn2+ (zinc endopeptidase, zinc active site detected by X-ray analysis); Clostridium tetani [Meneghini 1998]
- Zn2+ (zinc-dependent endopeptidase); Clostridium tetani [Rummel 2003]
- Zn2+ dependent on; Clostridium tetani [Rossetto 2019]

Activators (+):
- Proteases (activation by rapid cleavage within an exposed loop of the single inactive MW 150000 polypeptide chain and generation of active di-chain neurotoxin); Clostridium tetani [Montecucco 1994, Schiavo 1995]
- Proteases (bacterial); Clostridium tetani [Montecucco 1994, Schiavo 1995]
- Proteases (or tissue proteases); Clostridium tetani [Montecucco 1994]

Inhibitors (-):
- design, random selection, and recombinant production from phagemid in Escherichia coli of human single chain antibody fragments that inhibit tetanus toxin binding to retinoic acid pulsed human neuroblastoma cells and TeNT protease activity completely, overview; Clostridium tetani [Indrawattana 2010]
- enzyme inhibition by a cleavage site-specific antibody, overview; Clostridium tetani [Kegel 2007]
- geldanamycin efficiently blocks the neurotoxic activity of the enzyme. The interchain disulfide of the enzyme can be specifically reduced by incubating the enzyme with NADPH, thioredoxin and thioredoxin reductase. Reduced enzyme is not toxic; Clostridium tetani [Pirazzini 2018]
- not inhibited by botulinum antitoxin types A, C, D, E and F; Clostridium tetani [Bano 2018]
- Ala-Ser-Gln-Phe-Glu-Thr-Ser (synthetic peptide containing cleavage site of synaptobrevin, inhibits toxin action on buccal ganglion of Aplysia californica); Clostridium tetani [Schiavo 1992]
- captopril; Clostridium tetani [Schiavo 1992, Montecucco 1994]
- EDTA; Clostridium tetani [Schiavo 1992]
- formaldehyde; Clostridium tetani [Behrensdorf-Nicol 2019]
- Gln-Phe-Glu-Thr (synthetic peptide containing cleavage site of synaptobrevin, inhibits toxin action on buccal ganglion of Aplysia californica); Clostridium tetani [Schiavo 1992]
- NaOCl (inactivation); Clostridium tetani [Schiavo 1995]

Specific activity:
- in neurotoxin-injected Aplysia neurons 4-10 molecules of L-chains are sufficient to cause blockade of neurotransmitter release with a t1/2 of 20-40 min at 20°C; Clostridium tetani [Montecucco 1994]
- quantitative immunoaffinity assay method development and evaluation, overview; Clostridium tetani [Kegel 2007]

Function:
- malfunction (TeNT cleaves vesicle-associated membrane protein-2, thereby inhibiting neurotransmitter release in the central nervous system to elicit spastic paralysis); Clostridium tetani [Chen 2009]
- metabolism (the enzyme cleaves a neuronal soluble N-ethylmaleimide-sensitive attachment receptor protein, leading to the blockade of inhibitory neurotransmitter release and subsequent generalized muscular spasm); Clostridium tetani [Ghotloo 2019]
- physiological function (cleavage of synaptobrevin results in inhibition of release of neurotransmitters glycine and gamma-amino butyric acid from inhibitory interneurons causing spastic paralysis); Clostridium tetani [Indrawattana 2010]
- physiological function (the enzyme is the most important virulence factor that plays a key role in the pathogenicity of tetanus); Clostridium tetani [Nagoba 2017]
- physiological function (the enzyme undergoes binding to specific components of the basal membrane at the neuromuscular junction, is endocytosed into motor neurons and sorted to axonal signaling endosomes. Following this, the enzyme is transported to the soma of motor neurons located in the spinal cord or brainstem, and then transcytosed to inhibitory interneurons, where it blocks synaptic transmission. Enzyme-induced impairment of inhibitory input leads to hyperactivity of motor neurons, causing spastic paralysis); Clostridium tetani [Surana 2018]

Localisation:
- cytosol (accumulates until bacterial lysis); Clostridium tetani [Montecucco 1994, Schiavo 1995]

Source tissue:
- effect of medium composition on the production of tetanus toxin. The highest final average yield of tetanus toxin is obtained at 9.7 mg/ml starting level of glucose and 43.5 g/l N-T Case TT as carbon and nitrogen source; Clostridium tetani [Fratelli 2005]
- culture supernatant; Clostridium tetani [Schiavo 1995]

Post-translational modification:
- glycolipoprotein (gangliosides are bound to the C-terminal receptor-binding domain via two carbohydrate-binding sites, termed the lactose-binding site or the W pocket, and the sialic acid-binding site or the R pocket, GM1a bound to the W pocket, and GD3 bound to the R pocket); Clostridium tetani [Chen 2009]
- proteolytic modification (TeNT is produced as a 150-kDa protein that is cleaved to a di-chain protein, comprising an N-terminal light chain and a C-terminal heavy chain domain linked through a single disulfide bond); Clostridium tetani [Chen 2009]

Variants:
- construction of mutated forms of HCR/T that lack one or both carbohydrate-binding pocket, loss of gangliosides binding ability leads to loss of neuron binding ability of the toxin, both of the W and R pockets are necessary for high affinity binding to neuronal and non-neuronal cells, overview; Clostridium tetani [Chen 2009]
- D1222L (lactose-binding site mutant, mutation generated by PCR); Clostridium tetani [Rummel 2003]
- D1309A (site-directed mutagenesis); Clostridium tetani [Sutton 2001]
- D1309N (site-directed mutagenesis); Clostridium tetani [Sutton 2001]
- E1310A (site-directed mutagenesis); Clostridium tetani [Sutton 2001]
- E1310Q (site-directed mutagenesis); Clostridium tetani [Sutton 2001]
- F1305A (site-directed mutagenesis); Clostridium tetani [Sutton 2001]
- G1215F (sialic acid binding site mutant, mutation generated by PCR); Clostridium tetani [Rummel 2003]
- G1300F (lactose-binding site mutant, mutation generated by PCR); Clostridium tetani [Rummel 2003]
- H1271A (lactose-binding site mutant, mutation generated by PCR); Clostridium tetani [Rummel 2003]
- H1271W (lactose-binding site mutant, mutation generated by PCR); Clostridium tetani [Rummel 2003]
- H1293A (lactose-binding site mutant, mutation generated by PCR); Clostridium tetani [Rummel 2003]
- K1295A (site-directed mutagenesis); Clostridium tetani [Sutton 2001]
- K1297A (site-directed mutagenesis); Clostridium tetani [Sutton 2001]
- N1219I (lactose-binding site mutant, mutation generated by PCR); Clostridium tetani [Rummel 2003]
- N1220I (lactose-binding site mutant, mutation generated by PCR); Clostridium tetani [Rummel 2003]
- R1168A (site-directed mutagenesis); Clostridium tetani [Sutton 2001]
- R1168K (site-directed mutagenesis); Clostridium tetani [Sutton 2001]
- R1226F (sialic acid binding site mutant, mutation generated by PCR); Clostridium tetani [Rummel 2003]
- R1226L (sialic acid binding site mutant, mutation generated by PCR); Clostridium tetani [Rummel 2003]
- R372A/Y375F (inactive); Clostridium tetani [Masuyer 2017]
- R372A/Y375F (the enzyme activity is about125,000fold reduced in toxicity relative to native protein); Clostridium tetani [Zuverink 2015]
- S1287A (lactose-binding site mutant, mutation generated by PCR); Clostridium tetani [Rummel 2003]
- S70A (inactive); Clostridium tetani [Zuverink 2015]
- W1289G (lactose-binding site mutant, mutation generated by PCR); Clostridium tetani [Rummel 2003]
- W1289L (lactose-binding site mutant, mutation generated by PCR); Clostridium tetani [Rummel 2003]
- W1303A (site-directed mutagenesis); Clostridium tetani [Sutton 2001]
- Y1170A (site-directed mutagenesis); Clostridium tetani [Sutton 2001]
- Y1290A (lactose-binding site mutant, mutation generated by PCR); Clostridium tetani [Rummel 2003]
- Y1290F (lactose-binding site mutant, mutation generated by PCR); Clostridium tetani [Rummel 2003]
- Y1290F (site-directed mutagenesis); Clostridium tetani [Sutton 2001]
- Y1290K (site-directed mutagenesis); Clostridium tetani [Sutton 2001]
- Y1290S (site-directed mutagenesis); Clostridium tetani [Sutton 2001]
- Y1292K (site-directed mutagenesis); Clostridium tetani [Sutton 2001]

Subunits:
- MW 52288 (L-chain) and MW 98300 (H-chain), calculated from amino acid sequence; Clostridium tetani [Eisel 1986]
- TeNT is an A-B toxin. It consits of a heavy chain containing cellular receptor binding domain and a light chain with zinc metalloprotease activity; Clostridium tetani [Indrawattana 2010]
- held together by a single disulfide bond and non-covalent forces; Clostridium tetani [Rossetto 1992]
- the TeNT heavy chain contains two functional domains: a translocation domain and a C-terminal receptor binding domain. C-terminal heavy and N-terminal light chains are linked through a single disulfide bond, overview; Clostridium tetani [Chen 2009]
- the enzyme consists of a heavy (H) chain and a light (L) chain; Clostridium tetani [Rossetto 1992, Eisel 1986]
- dimer (1 * 100000, C-terminal heavy chain, + 1 * 50000, N-terminal light chain); Clostridium tetani [Chen 2009]
- x * 50000 + x * 100000, calculated from amino acid sequence; Clostridium tetani [Rossetto 2019]
- x * 55000, C-terminal domain, SDS-PAGE; Clostridium tetani [Watanabe 2018]

Molecular weight:
- amino acid sequence homologies between tetanus toxin TeNT and botulinum toxins BoNT/A, B and E; Clostridium tetani [Eisel 1986]
- 100000 Da (1 * 100000, C-terminal heavy chain, + 1 * 50000, N-terminal light chain); Clostridium tetani [Chen 2009]
- 150000 Da (activated by proteolytic cleavage with formation of a 50 kDa L-chain and a 100 kDa H-chain); Clostridium tetani [Tonello 1999]
- 150000 Da (gel filtration); Clostridium tetani [Masuyer 2017, Zuverink 2015]
- 150000 Da (single-chain protein, cleaved by proteases into a 100 kDa heavy chain HC and a 50 kDa light chain LC, SELDI-TOF MS); Clostridium tetani [Rummel 2003]
- 150700 Da (Clostridium tetani, calculated from amino acid sequence); Clostridium tetani [Schiavo 1995]
- 50000 Da (1 * 100000, C-terminal heavy chain, + 1 * 50000, N-terminal light chain); Clostridium tetani [Chen 2009]

pH optimum:
- 7 (assay at); Clostridium tetani [Indrawattana 2010]
- 7.4 (assay at); Clostridium tetani [Kegel 2007]

Temperature optimum:
- 37 °C (assay at); Clostridium tetani [Schiavo 1992, Schiavo 1995, Kegel 2007, Indrawattana 2010]

Thermal stability:
- 50-60 °C (Tm-value 58.4°C); Clostridium tetani [Rummel 2003]

Storage:
- -80°C, in 10 mM HEPES buffer, pH 7.2, 50 mM NaCl, after freezing in liquid N2, stable; Clostridium tetani [Schiavo 1995]
- 37°C, enzyme diluted in water supplemented with 5 mg/ml protease-free bovine serum albumin, 3 days, 90% loss of activity; Clostridium tetani [Behrensdorf-Nicol 2019]
- 37°C, enzyme diluted in water supplemented with 5 mg/ml protease-free bovine serum albumin, 35-45 days, complete loss of activity; Clostridium tetani [Behrensdorf-Nicol 2019]
- 4°C, both native and recombinant TeNT L-chains show significant decreases after 3-4 days of storage; Clostridium tetani [Tonello 1999]

Oxidation stability:
- extremely sensitive to oxidants; Clostridium tetani [Schiavo 1995]

Crystal structure:
- crystals obtained with the hanging drop method; Clostridium tetani [Tonello 1999]
- in complex with ganglioside GD1a, hanging drop vapor diffusion method, using 20% (w/v) polyethylene glycol 3350, 0.1 M Bis-Tris propane pH 6.5, 0.2 M potassium thiocyanate. In complex with ganglioside GM1a, sitting drop vapor diffusion method, using 20% (w/v) polyethylene glycol 6000, 0.1 M MES pH 6.0, 0.2 M sodium chloride; Clostridium tetani [Masuyer 2017]
- purified C-terminal receptor binding domain with bound ganglioside GT2 in presence and absence of lactose, 10 mg/ml protein in 20 mM Tris-HCl buffer, pH 7.9, containing 100 mM NaCl are mixed with the carbohydrate moiety of GT2 at 1:8 molar ratio, vapor diffusion hanging drop method, 0.002 ml of protein-ligand solution are mixed with 0.002 ml of well solution containing 100 mM bis(trispropane) buffer, pH 7.0, 25% polyethylene glycol 2000 and 300 mM ammonium sulfate, equilibration against 0.5 ml well solution at 19°C, X-ray diffraction structure determination and analysis at 2.0-2.1 A resolution, molecular replacement method; Clostridium tetani [Chen 2009]
- sitting drop vapor diffusion method. The structure provides insight into the active site, the importance of the nucleophilic water and the role of the zinc ion; Clostridium tetani [Rao 2005]
- tetanus neurotoxin C fragment, vapor-diffusion method, hanging drops and sitting drops, thick rod-shaped crystals, space group P2(1)2(1)2(1), unit cell dimensions a : 67.4 A, b : 79.7 A, c : 91.1 A; Clostridium tetani [Umland 1998]

Cloning:
- Clostridium tetani; Clostridium tetani [Fairweather 1986, Eisel 1986]
- expressed in Escherichia coli; Clostridium tetani [Yu 2011]
- expressed in Escherichia coli BL21(DE3) cells; Clostridium tetani [Masuyer 2017]
- expressed in Escherichia coli JM101 using three different plasmid vectors; Clostridium tetani [Eisel 1986]
- mutant enzyme R372A/Y375F fused to beta-lactamase, expressed in Escherichia coli BL21(DE3) cells; Clostridium tetani [Zuverink 2015]
- tetanus neurotoxin light chain, expressed in Escherichia coli; Clostridium tetani [Tonello 1999]
- the C-terminal domain bound to Bcl-2 protein is expressed in COS-7 cells and Escherichia coli BL21(DE3)pLysS cells; Clostridium tetani [Watanabe 2018]

Purification:
- His-tagged teTN-LC protein; Clostridium tetani [Rao 2005]
- HisTrap column chromatography and Superdex S200 gel filtration; Clostridium tetani [Masuyer 2017]
- Ni-NTA agarose column chromatography; Clostridium tetani [Zuverink 2015]
- single-chain, two-chain and L-chain form; Clostridium tetani [Schiavo 1995]
- TeNT Hc fragment mutants; Clostridium tetani [Sutton 2001]
- tetanus neurotoxin light chain; Clostridium tetani [Tonello 1999]
- very toxic! Booster injection of tetanus toxoid before starting research with tetanus toxin advisable, human anti-tetanus neurotoxin antibodies available; Clostridium tetani [Schiavo 1995]
- wild-type and mutated recombinant Hc-fragments; Clostridium tetani [Rummel 2003]

Application:
- medicine (HuscFv antibodies specific for heavy chain can protect against tetanus neurotoxin by inhibiting binding of the enzyme to ganglioside GT1b); Clostridium tetani [Khalili 2015]
- medicine (causative agent of the disease tetanus); Clostridium tetani [Rummel 2003]
- medicine (monoclonal antibody MAb 5C4 is the only anti-fragment C (heavy chain) antibody which is capable of blocking the binding of recombinant fragment C to GT1b gangliosides); Clostridium tetani [Ghotloo 2019]
- medicine (sole causal agent of the pathological condition known as tetanus); Clostridium tetani [Umland 1998]
- medicine (sole cause of the devastating disease tetanus); Clostridium tetani [Meneghini 1998]
- medicine (very powerful neurotoxin, agent responsible for all clinical symptoms of tetanus); Clostridium tetani [Tonello 1999]

Names used:
- TeNT; Clostridium tetani [Umland 1998, Meneghini 1998, Sutton 2001, Rummel 2003, Tonello 1999, Kegel 2007, Indrawattana 2010, Chen 2009, Behrensdorf-Nicol 2015, Watanabe 2018, Ferecsko 2015, Rossetto 2019, Masuyer 2017, Zuverink 2015, Khalili 2015, Ghotloo 2019, Moeller 2019, Pirazzini 2018, Surana 2018, Bano 2018, Carle 2017, Behrensdorf-Nicol 2019]
- TeNT-Hc; Clostridium tetani [Yu 2011]
- TeNT-LC protein; Clostridium tetani [Rao 2005]
- tetanospasmin; Clostridium tetani [Indrawattana 2010, Nagoba 2017]
- Tetanus neurotoxin; Clostridium tetani [Umland 1998, Meneghini 1998, Sutton 2001, Rummel 2003, Tonello 1999, Kegel 2007, Indrawattana 2010, Chen 2009, Behrensdorf-Nicol 2015, Watanabe 2018, Rossetto 2019, Khalili 2015, Ghotloo 2019, Pirazzini 2018, Surana 2018, Bano 2018, Carle 2017, Behrensdorf-Nicol 2019]
- tetanus toxin; Clostridium tetani [Ferecsko 2015, Masuyer 2017, Zuverink 2015, Nagoba 2017, Khalili 2015, Ghotloo 2019, Moeller 2019]
- TetX; Clostridium tetani [Nagoba 2017]

References:
[Fairweather 1986] Fairweather, N.F.; Lyness, V.A. The complete nucleotide sequence of tetanus toxin (1986), Nucleic Acids Res., 14, 7809-7813.
[Rossetto 1992] Rossetto, O.; Schiavo, G.; Polverino de Laureto, P.; Fabbiani, S.; Montecucco, C. Surface topography of histidine residues of tetanus toxin probed by immobilized-metal-ion affinity chromatography (1992), Biochem. J., 285, 9-12.
[Eisel 1986] Eisel, U.; Jarusch, W.; Goretzki, K.; Henschen, A.; Engels, J.; Weller, U.; Hudel, M.; Habermann, E.; Niemann, H. Tetanus toxin: primary structure, expression in E. coli, and homology with botulinum toxins (1986), EMBO J., 5, 2495-2502.
[Schiavo 1992] Schiavo, G.; Benfenati, F.; Poulain, B.; Rossetto, O.; Polverino de Laureto, P.; DasGupta, B.R.; Montecucco, C. Tetanus and botulinum-B neurotoxins block neurotransmitter release by proteolytic cleavage of synaptobrevin (1992), Nature, 359, 832-835.
[Montecucco 1994] Montecucco, C.; Schiavo, G. Mechanism of action of tetanus and botulinum neurotoxins (1994), Mol. Microbiol., 13, 1-8.
[Schiavo 1995] Schiavo, G.; Montecucco, C. Tetanus and botulism neurotoxins: isolation and assay (1995), Methods Enzymol., 248, 643-652.
[Umland 1998] Umland, T.C.; Wingert, L.; Swaminathan, S.; Schmidt, J.J.; Sax, M. Crystallization and preliminary X-ray analysis of tetanus neurotoxin C fragment (1998), Acta Crystallogr. Sect. D, 54, 273-275.
[Meneghini 1998] Meneghini, C.; Morante, S. The active site structure of tetanus neurotoxin resolved by multiple scattering analysis in X-Ray absorption spectroscopy (1998), Biophys. J., 75, 1953-1963.
[Sutton 2001] Sutton, J.M.; Chow-Worn, O.; Spaven, L.; Silman, N.J.; Hallis, B.; Shone, C.C. Tyrosine-1290 of tetanus neurotoxin plays a key role in its binding to gangliosides and functional binding to neurones (2001), FEBS Lett., 493, 45-49.
[Rummel 2003] Rummel, A.; Bade, S.; Alves, J.; Bigalke, H.; Binz, T. Two carbohydrate binding sites in the H(CC)-domain of tetanus neurotoxin are required for toxicity (2003), J. Mol. Biol., 326, 835-847.
[Tonello 1999] Tonello, F.; Pellizzari, R.; Pasqualato, S.; Grandi, G.; Peggion, E.; Montecucco, C. Recombinant and truncated tetanus neurotoxin light chain: cloning, expression, purification, and proteolytic activity (1999), Protein Expr. Purif., 15, 221-227.
[Brueggemann 2004] Brueggemann, H.; Gottschalk, G. Insights in metabolism and toxin production from the complete genome sequence of Clostridium tetani (2004), Anaerobe, 10, 53-68.
[Raffestin 2004] Raffestin, S.; Marvaud, J.C.; Cerrato, R.; Dupuy, B.; Popoff, M.R. Organization and regulation of the neurotoxin genes in Clostridium botulinum and Clostridium tetani (2004), Anaerobe, 10, 93-100.
[Fratelli 2005] Fratelli, F.; Siquini, T.J.; Prado, S.M.; Higashi, H.G.; Converti, A.; de Carvalho, J.C. Effect of medium composition on the production of tetanus toxin by Clostridium tetani (2005), Biotechnol. Prog., 21, 756-761.
[Rao 2005] Rao, K.N.; Kumaran, D.; Binz, T.; Swaminathan, S. Structural analysis of the catalytic domain of tetanus neurotoxin (2005), Toxicon, 45, 929-939.
[Kegel 2007] Kegel, B.; Behrensdorf-Nicol, H.A.; Bonifas, U.; Silberbach, K.; Klimek, J.; Kraemer, B.; Weisser, K. An in vitro assay for detection of tetanus neurotoxin activity: Using antibodies for recognizing the proteolytically generated cleavage product (2007), Toxicol. in Vitro, 21, 1641-1649.
[Indrawattana 2010] Indrawattana, N.; Sookrung, N.; Kulkeaw, K.; Seesuay, W.; Kongngoen, T.; Chongsa-nguan, M.; Tungtrongchitr, A.; Chaicumpa, W. Human monoclonal ScFv that inhibits cellular entry and metalloprotease activity of tetanus neurotoxin (2010), Asian Pac. J. Allergy Immunol., 28, 85-93.
[Chen 2009] Chen, C.; Fu, Z.; Kim, J.J.; Barbieri, J.T.; Baldwin, M.R. Gangliosides as high affinity receptors for tetanus neurotoxin (2009), J. Biol. Chem., 284, 26569-26577.
[Yu 2011] Yu, R.; Yi, S.; Yu, C.; Fang, T.; Liu, S.; Yu, T.; Song, X.; Fu, L.; Hou, L.; Chen, W. A conformational change of C fragment of tetanus neurotoxin reduces its ganglioside-binding activity but does not destroy its immunogenicity (2011), Clin. Vaccine Immunol., 18, 1668-1672.
[Behrensdorf-Nicol 2015] Behrensdorf-Nicol, H.A.; Weisser, K.; Kraemer, B. "BINACLE" assay for in vitro detection of active tetanus neurotoxin in toxoids (2015), ALTEX, 32, 137-142 .
[Watanabe 2018] Watanabe, Y.; Matsuba, T.; Nakanishi, M.; Une, M.; Hanajima, R.; Nakashima, K. Tetanus toxin fragments and Bcl-2 fusion proteins cytoprotection and retrograde axonal migration (2018), BMC Biotechnol., 18, 39 .
[Ferecsko 2015] Ferecsko, A.; Jiruska, P.; Foss, L.; Powell, A.; Chang, W.; Sik, A.; Jefferys, J. Structural and functional substrates of tetanus toxin in an animal model of temporal lobe epilepsy (2015), Brain Struct. Funct., 220, 1013-1029 .
[Rossetto 2019] Rossetto, O.; Pirazzini, M.; Lista, F.; Montecucco, C. The role of the single interchains disulfide bond in tetanus and botulinum neurotoxins and the development of antitetanus and antibotulism drugs (2019), Cell. Microbiol., 21, e13037 .
[Masuyer 2017] Masuyer, G.; Conrad, J.; Stenmark, P. The structure of the tetanus toxin reveals pH-mediated domain dynamics (2017), EMBO Rep., 18, 1306-1317 .
[Zuverink 2015] Zuverink, M.; Chen, C.; Przedpelski, A.; Blum, F.; Barbieri, J. A heterologous reporter defines the role of the tetanus toxin interchain disulfide in light-chain translocation (2015), Infect. Immun., 83, 2714-2724 .
[Nagoba 2017] Nagoba, B.; Dharne, M.; Gohil, K.N. Molecular methods for identification of Clostridium tetani by targeting neurotoxin (2017), Methods Mol. Biol., 1600, 37-47 .
[Khalili 2015] Khalili, E.; Lakzaei, M.; Rasaee, M.J.; Aminian, M. Production of Recombinant human scFv against tetanus toxin heavy chain by phage display technology (2015), Monoclon. Antib. Immunodiagn. Immunother., 34, 303-309 .
[Ghotloo 2019] Ghotloo, S.; Golsaz-Shirazi, F.; Amiri, M.M.; Jeddi-Tehrani, M.; Shokri, F. Epitope mapping of tetanus toxin by monoclonal antibodies implication for immunotherapy and vaccine design (2019), Neurotox. Res., 37, 239-249 .
[Moeller 2019] Moeller, J.; Kraner, M.E.; Burkovski, A. More than a toxin Protein inventory of Clostridium tetani toxoid vaccines (2019), Proteomes, 7, 15 .
[Pirazzini 2018] Pirazzini, M.; Azarnia Tehran, D.; Zanetti, G.; Rossetto, O.; Montecucco, C. Hsp90 and thioredoxin-thioredoxin reductase enable the catalytic activity of Clostridial neurotoxins inside nerve terminals (2018), Toxicon, 147, 32-37 .
[Surana 2018] Surana, S.; Tosolini, A.P.; Meyer, I.F.G.; Fellows, A.D.; Novoselov, S.S.; Schiavo, G. The travel diaries of tetanus and botulinum neurotoxins (2018), Toxicon, 147, 58-67 .
[Bano 2018] Bano, L.; Tonon, E.; Drigo, I.; Pirazzini, M.; Guolo, A.; Farina, G.; Agnoletti, F.; Montecucco, C. Detection of Clostridium tetani neurotoxins inhibited in vivo by botulinum antitoxin B Potential for misleading mouse test results in food controls (2018), Toxins, 10, 248 .
[Carle 2017] Carle, S.; Pirazzini, M.; Rossetto, O.; Barth, H.; Montecucco, C. High conservation of tetanus and botulinum neurotoxins cleavage sites on human SNARE proteins suggests that these pathogens exerted little or no evolutionary pressure on humans (2017), Toxins, 9, 404 .
[Behrensdorf-Nicol 2019] Behrensdorf-Nicol, H.A.; Kraemer, B. Is the test for irreversibility of tetanus toxoids still relevant? (2019), Vaccine, 37, 1721-1724 .